TGFBeta-related signalling pathway controlling Myc activity in keratinocytes
IKKα, a critical regulator of epidermal differentiation and a suppressor of skin cancer. Pascal Descargues, et al. EMBO J. 2008 Oct 22;27(20):2639-2647. PMC2556095, Figure 4

TGFβ-related signalling pathway controlling Myc activity in keratinocytes. The IKKα–Smad2/3 axis induces Mad1 and Ovol 1 expression on TGFβ stimulation. These proteins may inhibit the activity and expression of Myc, inducing in turn keratinocyte cycle exit and differentiation. Interestingly, a TGFβ–Smad3/4 signalling pathway, which is not associated with IKKα, but functions in cooperation with E2F4/5 transcription factors, has also been shown to negatively control c-Myc expression in keratinocytes ().

Automatic matches of the figure's words to Homo sapiens gene names (unchecked): MYC, E2F4, OVOL1
